Organism: Vibrio campbellii (strain ATCC BAA-1116)

Sub-pathway: carbamoyl phosphate from L-arginine
Step 1 of 2: Arginine deiminase, gene arcA (VIBHAR_03644), UniProt A7MSD7, EC 3.5.3.6
  L-arginine + H2O = L-citrulline + NH4(+) [RHEA:19597]
  Location: Cytoplasm
  Evidence for the pathway: by sequence model

Pathway: L-arginine degradation via ADI pathway (amino-acid degradation) in Vibrio campbellii (strain ATCC BAA-1116).
